hsa-miR-140-3p
Organism: Homo sapiens
Identifier: MIMAT0004597

Regulation collected from pathway and interaction resources:
SOX9 (Transcription factor SOX-9) induces transcription of hsa-miR-140-3p [TransmiR; PMID 21872590, 22064487]
ESR1 (Estrogen receptor) represses transcription of hsa-miR-140-3p [TransmiR; PMID 23060440]
NFE2L2 (Nuclear factor erythroid 2-related factor 2) induces transcription of hsa-miR-140-3p [TransmiR; PMID 26300493]
SMAD3 (SMAD family member 3) represses transcription of hsa-miR-140-3p [TransmiR; PMID 27895151]